Organism: Homo sapiens
Source: HPA subcellular, main location

Members (293):
- 2, ADAMTS4, AIPL1, AK6, AKAP17A, AKAP8L, AP5Z1, API5, ARHGAP42, ATXN7L3, BAZ2A, BCLAF1, BEND5, BMP2K, BPNT1, BRD1, BRK1, C12orf57, C3orf62, C5orf46, C6orf52, CBFA2T2, CBLL1, CCNJL, CD2BP2, CDC25C, CDK11A, CDK11B, CDK13, CDYL, CHTOP, CIR1, COPS4, CRIP3, CRY2, CSRNP2, CWC15, CWC22, CWC25, CWF19L2, CYGB, CYP4V2, CYSRT1, DAZAP2, DBNDD1, DDX17, DDX39A, DDX39B, DDX42, DDX46
- DEXI, DGKZ, DHX15, DLX2, DNMT3L, DUSP28, E2F7, EEPD1, ELOA, EPC2, EPG5, EPHB6, ERCC8, ESX1, EXOSC7, FAM107A, FAM174C, FAM178B, FAM227B, FANCG, FBXL4, FBXO34, FEV, FHIP2A, FIBP, FNDC1, FOXO4, GAB3, GADD45A, GAS1, GCNT1, GNB5, GPATCH2, GPATCH8, GPN3, GTF2H2, GTF2H2C, GTF2H4, H1-4, HBP1, HDAC4, HDAC5, HELQ, HIKESHI, HP1BP3, HPD, HSF4, HSPB3, IK, IL16
- ILRUN, IQCK, IRX5, ISY1, ITPKC, KAT6A, KDM6B, KIAA1328, KIF22, KLHDC7A, LHX4, LIN52, LMNA, LUC7L3, MAGEA4, MAML3, MAMSTR, MAPK12, MAPK14, MAST3, MBD4, MECOM, MED17, MORF4L1, MRTFB, MSX2, MYADM, NAMPT, NCBP3, NEUROG3, NFKBIZ, NR0B1, NR2F6, NR4A2, NR5A2, NSL1, NUGGC, OIP5, PAGE3, PARN, PASD1, PCBP1, PCP2, PEX39, PHAF1, PHLDB3, PHYHD1, PINX1, PNISR, PNN
- POLDIP3, POLI, POLR3B, POMP, PPIE, PPIG, PPP1R8, PRCC, PRDM7, PRKAA1, PRKAA2, PRKN, PRPF18, PRPF19, PRPF4, PRPF40A, PSKH1, PSMD13, PUS7L, PYROXD1, RAD52, RADX, RALGAPB, RAX2, RBBP6, RBM10, RBM14, RBM25, RBM26, RBM27, RBM6, RBM8A, RCAN3, RFPL1, RFPL2, RFPL3, RFXAP, RMI2, RNF112, RPL3L, RREB1, RSBN1L, RSRC1, RSRC2, RTEL1, RTL6, RUNDC1, S100PBP, SAP130, SARNP
- SART1, SCAND1, SCAPER, SDE2, SETD1A, SETD2, SETD4, SF3A3, SF3B1, SF3B2, SF3B4, SGK1, SIM1, SLC25A12, SLC2A4RG, SMC5, SMIM19, SMURF2, SNRNP40, SNRPB2, SNURF, SOCS6, SOHLH1, SON, SOX7, SPINDOC, SRRM1, SRRM2, SRSF11, SRSF4, SRSF6, STK17A, SYF2, TADA2A, TADA2B, TAF5L, TARBP1, TATDN2, TBX19, TCEAL2, TCEANC, TCF15, TCF23, TCP11L2, THOC1, THRAP3, TLCD4, TMEM179B, TOR1B, TRIP12
- UBE3B, UBE4A, UFC1, UNC45A, USP22, VAX2, VPS72, VXN, WDR17, WHR1, WRN, WTAP, XYLB, YLPM1, ZC2HC1C, ZC3H11A, ZC3H11B, ZC3H11C, ZC3H14, ZC3H18, ZCWPW2, ZDHHC15, ZFP14, ZIM2, ZMYND15, ZNF160, ZNF169, ZNF217, ZNF250, ZNF304, ZNF382, ZNF441, ZNF446, ZNF527, ZNF528, ZNF572, ZNF584, ZNF621, ZNF695, ZSCAN5A, ZSCAN5B, ZSCAN5C, ZSWIM5

Category: Nuclear speckles